# KLHL2
Organism: Homo sapiens
Identifier: O95198
Protein name: Kelch-like protein 2

Regulation collected from pathway and interaction resources:
AR (Androgen receptor) regulates transcription of KLHL2 [HTRIdb; PMID 20610535]
FOXP3 (Forkhead box protein P3) regulates transcription of KLHL2 [HTRIdb; PMID 20554955]
Binding partners, no direction known: BCAM [HINT, IntAct; PMID 25910212, 25416956]; CLK2 [HuRI, IntAct; PMID 25416956, 32296183]; CUL3 [HINT, IntAct; PMID 30190310, 33961781, 34591642, 25416956, 31515488]; KEAP1 [HINT, HuRI, IntAct; PMID 30190310, 33961781, 32296183]; KLHL12 [HINT, HPRD, HuRI, IntAct, SPIKE; PMID 30190310, 33961781, 16189514, 21516116, 32296183, 16713569]; KLHL2 [HINT, HuRI, IntAct; PMID 10397770, 23349464, 24641320, 25416956, 31515488, 32296183]; KLHL3 [HINT, IntAct; PMID 33961781, 32296183]; TMA16 [HuRI, IntAct; PMID 25416956, 31515488, 32296183]; ZNF114 [HuRI, IntAct; PMID 25416956, 31515488, 32296183]

Intercellular roles and location: intracellular